References for The Phenyl ThioSemiCarbazole Deriviative (PTSC-D) Family (TC 2.B.103)

Howe, E.N., N. Busschaert, X. Wu, S.N. Berry, J. Ho, M.E. Light, D.D. Czech, H.A. Klein, J.A. Kitchen, and P.A. Gale. (2016). pH-Regulated Nonelectrogenic Anion Transport by Phenylthiosemicarbazones. J. Am. Chem. Soc. 138: 8301-8308.